# AraR regulon

Organism: Bacteroides thetaiotaomicron VPI-5482
Source: RegPrecise 3
Regulator type: Transcription factor
Regulation mode: repressor
Size: 28 genes in 4 operons
Method: comparative genomics reconstruction; positions are relative to the first gene's start codon

Regulated operons:
- BT4163-susC_Rgu-3-susD_Rgu-3-BT4166-BT4167-susC_Rgu-4-susD_Rgu-4-pelL-BT4171. Site: AAATTGTATTATCTACACTCT at -329 (score 5.1). Genes: BT4163: Fasciclin, PF02469 family; susC_Rgu-3 (BT4164): TonB-dependent outer membrane transporter of rhamnogalacturonan oligosaccharides; susD_Rgu-3 (BT4165): Outer membrane polysaccharide binding protein for rhamnogalacturonan oligosaccharides; BT4166: hypothetical protein, DUF5075, DUF5076; BT4167: Fasciclin domain, PF02469 family; susC_Rgu-4 (BT4168): TonB-dependent outer membrane transporter of rhamnogalacturonan oligosaccharides; susD_Rgu-4 (BT4169): Outer membrane polysaccharide binding protein for rhamnogalacturonan oligosaccharides; pelL (BT4170): Pectate lyase L (EC 4.2.2.2); BT4171: hypothetical protein, PF16408 family.
- araM-araP-araR-araD-BT0352-araA-araB-COG3533-abf1. Sites: AGAGTGTATTTGATACACCAA at -84 (score 5.6); AAAGTGTTACTTTTACACCCA at -60 (score 5.8). Genes: araM (BT0356): L-arabinose mutarotase; araP (BT0355): Predicted sodium-dependent arabinose transporter, MFS family; araR (BT0354): Transcriptional regulator for arabinose utilization, NrtR family; araD (BT0353): L-ribulose-5-phosphate 4-epimerase (EC 5.1.3.4); BT0352: hypothetical protein; araA (BT0351): L-arabinose isomerase (EC 5.3.1.4); araB (BT0350): Ribulokinase (EC 2.7.1.16); COG3533 (BT0349): COG3533 secreted protein; abf1 (BT0348): Alpha-N-arabinofuranosidase (EC 3.2.1.55), GH51 family.
- PF13385-susC_Ara-1-susD_Ara-1-susC_Ara-2-susD_Ara-2-abn1. Site: AAAGTGTAAAAAAGACACTTA at -167 (score 5.7). Genes: PF13385 (BT0365): Concanavalin A-like lectin/glucanases superfamily; susC_Ara-1 (BT0364): TonB-dependent outer membrane transporter of arabinan oligosaccharides; susD_Ara-1 (BT0363): Outer membrane polysaccharide binding protein for arabinan oligosaccharides; susC_Ara-2 (BT0362): TonB-dependent outer membrane transporter of arabinan oligosaccharides; susD_Ara-2 (BT0361): Outer membrane polysaccharide binding protein for arabinan oligosaccharides; abn1 (BT0360): Arabinan endo-1,5-alpha-L-arabinosidase.
- sbp_Ara-4-susC_Ara-4-susD_Ara-4-BT3044. Site: ATAATGTAAAATCTACACTCA at -229 (score 4.9). Genes: sbp_Ara-4 (BT3047): ix-beta-propeller protein, cell surface exposed, putatively involved in arabinan binding; susC_Ara-4 (BT3046): TonB-dependent outer membrane transporter of arabinan oligosaccharides; susD_Ara-4 (BT3045): Outer membrane polysaccharide binding protein for arabinan oligosaccharides; BT3044: Hypothetical protein, presumably involved in arabinan utilization.

Biological process: Arabinose utilization
Effector: Arabinose
Regulator family: NrtR
Regulator locus tag: BT0354
Regulog: AraR - Bacteroidaceae
